Organism: Mus musculus

Receptors in cell-cell communication lists:
- [this ligand] (Hepatocyte growth factor receptor): listed by Cain 2020, Ding 2016, Yuzwa 2016
- Cd44 (CD44 antigen): listed by Cain 2020
- Hpn (Serine protease hepsin): listed by Yuzwa 2016
- Sdc1 (Syndecan-1): listed by Cain 2020
- Sdc2 (Syndecan-2): listed by Cain 2020
- Sema4d (Semaphorin-4D): listed by Baccin 2020; most lists have ligand and receptor the other way round; membrane ligand; curators' verdict: incorrect
- Sema5a (Semaphorin-5A): listed by Baccin 2020; most lists have ligand and receptor the other way round; membrane ligand; curators' verdict: incorrect
- St14 (Suppressor of tumorigenicity 14 protein homolog): listed by Cain 2020
- Vtn (Vitronectin): listed by Yuzwa 2016

Ligand: Met
Protein name: Hepatocyte growth factor receptor